Organism: Coccidioides posadasii (strain RMSCC 757 / Silveira) (Valley fever fungus)

Sub-pathway: UMP from orotate
Step 2 of 2: Orotidine 5'-phosphate decarboxylase, gene URA3, UniProt Q4VWW3, EC 4.1.1.23
  orotidine 5'-phosphate + H(+) = UMP + CO2 [RHEA:11596]

Pathway: UMP biosynthesis via de novo pathway (pyrimidine metabolism) in Coccidioides posadasii (strain RMSCC 757 / Silveira) (Valley fever fungus).
